Caption: Pigment analysis of quinoa and beet hypocotyls. (a) Scheme for the betacyanin biosynthetic pathway. Boxes indicate the betalain biosynthetic enzyme. Red arrows indicate amaranthin biosynthetic pathways (I, II). CYP76AD1, cytochrome P450 76AD1; DODA, DOPA 4,5‐dioxygenase; CDOPA5GT, cyclo‐DOPA 5‐O‐glucosyltransferase; B5GT, betanidin 5‐O‐glucosyltransferase; N.I., not identified. Cq, Chenopodium quinoa; Db, Dorotheanthus bellidiformis. Enzymes in parenthesis were used in this study. Red‐dashed circles indicate β‐1,2‐glycosidic bond. (b) Photographs of 5‐day‐old quinoa, beet and amaranth seedlings. Bar = 4 cm. (c) Production of betalain pigments in quinoa, beet and amaranth hypocotyls. The upper, middle and lower panels show the chromatogram of the quinoa, beet and amaranth of hypocotyl extracts respectively. These chromatograms monitored at 536 nm. Red, black and blue arrows indicate amaranthin, betanin and celosianin II respectively. N.I. indicates nonidentified peak. The horizontal axis indicates the retention time (min), whereas the vertical axis indicates the signal intensity (μV).
Paper: Isolation of amaranthin synthetase from Chenopodium quinoa and construction of an amaranthin production system using suspension‐cultured tobacco BY‐2 cells. Tomohiro Imamura, et al. Plant Biotechnol J. 2019 May;17(5):969-981. PMC6587806, F1
Pathway figure: Pigment analysis of quinoa and beet hypocotyls
